Caption: Crosstalk between reactive oxygen species and reactive nitrogen species in plant stress signaling and adaptation. This schematic illustrates the dynamic redox signaling network formed by ROS and RNS under stress conditions. In the ROS pathway, NADPH oxidase-generated superoxide (O2•−) is converted to hydrogen peroxide (H2O2) by superoxide dismutase (SOD), which acts as a signaling molecule inducing oxidative stress responses, including gene expression regulation through catalase (CAT) activity. In parallel, nitric oxide (NO) in the RNS pathway contributes to redox balance by scavenging ROS and modulating protein activity through S-nitrosylation. The interaction between O2•− and NO produces peroxynitrite (ONOO−), a reactive species causing oxidative/nitrosative stress and macromolecular damage. Importantly, both ROS and RNS affect epigenetic regulation by modulating DNA methylation, histone modifications, and chromatin remodeling. H2O2 can oxidize histone residues, while NO can S-nitrosylate epigenetic enzymes, altering gene expression
Paper: Redox-Epigenetic Crosstalk in Plant Stress Responses: The Roles of Reactive Oxygen and Nitrogen Species in Modulating Chromatin Dynamics. Cengiz Kaya, et al. Int J Mol Sci. 2025 Aug;26(15). PMC12345703, F1
Pathway figure: Crosstalk between reactive oxygen species and reactive nitrogen species in plant stress signaling and adaptation
